Glycogen biosynthesis in Rhodospirillum rubrum

Class: Glycan biosynthesis

Member: Glucose-1-phosphate adenylyltransferase, gene glgC, UniProt Q9ZFN4, EC 2.7.7.27
  alpha-D-glucose 1-phosphate + ATP + H(+) = ADP-alpha-D-glucose + diphosphate [RHEA:12120]
  Function: Involved in the biosynthesis of ADP-glucose, a building block required for the elongation reactions to produce glycogen. Catalyzes the reaction between ATP and alpha-D-glucose 1-phosphate (G1P) to produce pyrophosphate and ADP-Glc.
  Evidence for the pathway: by sequence model
